S1PR1, sphingosine-1-phosphate receptor 1 (Macaca mulatta)
==========================================================

Lipid-related gene in the LIPID MAPS Proteome Database (LMP014787). Gene ID 716813.

Synonyms: EDG1;
Alternate names: sphingosine-1-phosphate receptor 1; endothelial differentiation, sphingolipid G-protein-coupled receptor, 1;
Map Location: chromosome:1